LCLAT1 (Homo sapiens): relations recorded in Comparative Toxicogenomics Database
Gene-to-gene relations here were derived automatically, often by joining two papers through a shared chemical. They need not mean that one gene acts on the other.

LCLAT1 is affected by CGP 52608 [PMID 28238834]; Delta(9)-tetrahydrocannabinol [PMID 29691375]; N(alpha)-methyl-L-tryptophan [PMID 31054353]; aflatoxin B1 [PMID 27153756]; all-trans-retinoic acid [PMID 33167477]; aristolochic acid A [PMID 33212167]; benzo[a]pyrene [PMID 19770486, 20064835, 27901495]; benzo[a]pyrene diol epoxide I [PMID 19150397]; cisplatin [PMID 27392435]; cyclosporin A [PMID 25562108]; diuron [PMID 35967413]; gallic acid [PMID 34408198]; ivermectin [PMID 32959892]; paracetamol [PMID 21420995]; trichostatin A [PMID 28542535].
LCLAT1 is in a complex with RORA.